Ultrasound-propelled erythrocyte-cloaked Pt(II)-LDH triggers cGAS-STING-driven immunogenic cell death to reinforce PD-1 inhibitor immunotherapy in triple-negative breast cancer
Leveraging the crosstalk between cGAS-STING and pyroptosis by nanomedicine to enhance antitumor immunity. Yumin Wang, et al. J Nanobiotechnology. 2026;24(NA). PMC13227771, F8

Ultrasound-propelled erythrocyte-cloaked Pt(II)-LDH triggers cGAS-STING-driven immunogenic cell death to reinforce PD-1 inhibitor immunotherapy in triple-negative breast cancer. Under ultrasound irradiation, the RmPLH nanoplatform generates ROS and platinum ion-mediated DNA damage, inducing mitochondrial dysfunction and caspase-3/GSDME-dependent pyroptosis. Pyroptosis releases mtDNA and DAMPs, which activate the cGAS-STING pathway, enhancing type I interferon production. This coordinated activation promotes DC maturation, cytotoxic T-cell infiltration, and potentiates PD-1 checkpoint blockade therapy, converting “cold” triple-negative breast tumors into “hot” ones
